Organism: Tolumonas auensis (strain DSM 9187 / NBRC 110442 / TA 4)

Sub-pathway: L-leucine from 3-methyl-2-oxobutanoate
Step 1 of 4: 2-isopropylmalate synthase, gene leuA (Tola_0682), UniProt C4LAV7, EC 2.3.3.13
  3-methyl-2-oxobutanoate + acetyl-CoA + H2O = (2S)-2-isopropylmalate + CoA + H(+) [RHEA:21524]
  Cofactors: Mn(2+)
  Location: Cytoplasm
  Function: Catalyzes the condensation of the acetyl group of acetyl-CoA with 3-methyl-2-oxobutanoate (2-ketoisovalerate) to form 3-carboxy-3-hydroxy-4-methylpentanoate (2-isopropylmalate).
  Evidence for the pathway: by sequence model
Step 2 of 4: 3-isopropylmalate dehydratase large subunit, gene leuC (Tola_0680), UniProt C4LAV5, EC 4.2.1.33
  (2R,3S)-3-isopropylmalate = (2S)-2-isopropylmalate [RHEA:32287]
  Cofactors: [4Fe-4S] cluster
  Evidence for the pathway: by sequence model
Step 2 of 4: 3-isopropylmalate dehydratase small subunit, gene leuD (Tola_0679), UniProt C4LAV4, EC 4.2.1.33
  (2R,3S)-3-isopropylmalate = (2S)-2-isopropylmalate [RHEA:32287]
  Evidence for the pathway: by sequence model

Pathway: L-leucine biosynthesis (amino-acid biosynthesis) in Tolumonas auensis (strain DSM 9187 / NBRC 110442 / TA 4).
